Organism: Escherichia coli K-12 MG1655
EC: 5.1.3.-
General function: Involved in catalytic activity
Specific function: Probable pentose-5-phosphate 3-epimerase

Metabolites
D-Ribulose 5-phosphate; Xylulose 5-phosphate

Gene Ontology
Function: catalytic activity; isomerase activity; racemase and epimerase activity; racemase and epimerase activity, acting on carbohydrates and derivatives; ribulose-phosphate 3-epimerase activity
Process: carbohydrate metabolic process; metabolic process; primary metabolic process

References
PMID 9278503, PMID 7610040, PMID 16738553

Protein: Protein sgcE (sgcE, b4301, UniProt P39362)